CYP39A1 (Homo sapiens): relations recorded in Recon X
Pathway Commons derived these pairs by rule from the database's reactions. Any PMIDs belong to those reactions, and may not test the pair.

CYP39A1 catalyses a step that follows the step catalysed by CYP46A1 [PMID 10377398, 10748047, 11969205, 14640697].
CYP39A1 controls consumption of (24S)-24-hydroxycholesterol [PMID 10748047].
CYP39A1 controls production of (24S)-7alpha,24-dihydroxycholesterol [PMID 10748047].